Long Noncoding RNA H19: A Novel Oncogene in Liver Cancer
Long Noncoding RNA H19: A Novel Oncogene in Liver Cancer. Yanyan Wang, et al. Noncoding RNA. 2023 Apr;9(2):19. PMC10037657, F3

The potential targets of LncRNA H19 in HCC. (A) H19 induced the expression of PI3K, which further activated the Akt/mTOR signaling pathway, thus modulating autophagy and eventually promoting the development of HCC. (B) H19 induced the expression of EZH2, which further activated the Wnt/β-catenin signaling pathway, thus regulating proliferation and eventually promoting the development of HCC.

Possible Homo sapiens genes, matched automatically to the figure's text: MTOR, H19, EZH2, NDUFA13
Possible Mus musculus genes, matched automatically to the figure's text: Mtor, H19, Ezh2
